Crosstalk between noncoding RNAs and ferroptosis: new dawn for overcoming cancer progression
Crosstalk between noncoding RNAs and ferroptosis: new dawn for overcoming cancer progression. Xuefei Zhang, et al. Cell Death Dis. 2020 Jul;11(7):580. PMC7381619, F1

a Regulation of ncRNAs to GSH metabolism; b Regulation of ncRNAs to iron metabolism; c Regulation of ncRNAs to KEAP1-NRF2 pathway.

Text mining of the figure suggests these Homo sapiens genes: MIR1-2, GC, MIR155, MIR503, H1-0, MIR634, AATBC, MIR492, H19, MALAT1, KEAP1, FES, MIR638, PVT1
